MNXR187176: reaction in the MetaNetX namespace

Reaction: H(+) (MNXM1) + S-sulfo-L-cysteine (MNXM732924) + Red-Glutaredoxins (MNXM738116) = sulfite (MNXM726339) + Ox-Glutaredoxins (MNXM733040) + L-cysteine (MNXM738068)
Mass and charge balanced.
Compounds:
- H(+) (MNXM1; mnx:PROTON), H, charge 1, SMILES [H+]
- S-sulfo-L-cysteine (MNXM732924; chebi:62225), C3H6NO5S2, charge -1, SMILES [NH3+][C@@H](CSS(=O)(=O)[O-])C(=O)[O-]
- Red-Glutaredoxins (MNXM738116; seedM:cpd28057), C10H14N5O4S2*4, charge -1, SMILES [*]NC(=O)C(C[S-])NC(=O)C([*])NC(=O)C([*])NC(=O)C(C[S-])[NH2+][*]
- sulfite (MNXM726339; chebi:17359), O3S, charge -2, SMILES O=S([O-])[O-]
- Ox-Glutaredoxins (MNXM733040; seedM:cpd27732), C10H14N5O4S2*4, charge 1, SMILES [*]NC(=O)C1CSSCC([NH2+][*])C(=O)NC([*])C(=O)NC([*])C(=O)N1
- L-cysteine (MNXM738068; chebi:35235), C3H7NO2S, charge 0, SMILES [NH3+][C@@H](CS)C(=O)[O-]

The same reaction in each source database:
- ModelSEED rxn46956: L-Selenocysteine + Red-Glutaredoxins = Sulfite + L-Cysteine + Ox-Glutaredoxins
